Organism: Homo sapiens

Regulation collected from pathway and interaction resources:
Signalling regulators without a cited paper, each activates [this gene product]: EIF5B, EIF6 [Wang]
CTNNB1 (Catenin beta-1) induces transcription of [this gene product] [TFactS; PMID 17273793]
Binding partners, no direction known: BLMH [HPRD, Lit-BM-17; PMID 10353821]; CHD3 [HPRD, SPIKE; PMID 16169070]; RPL18 [HINT, Wang; PMID 23636399, 25901680, 25957688, 29143818, 31080011, 31160784, 32268098, 32601485, 32669547, 32680882, 32687489, 33009412, 33479117, 35674491, 36259929, 36302773, 36909531, 37020024, 37410842, 37491604, 37992713, 38227611, 38383785, 38383789]; RPL21 [HINT, Wang; PMID 23636399, 25901680, 25957688, 29143818, 31080011, 31160784, 32268098, 32601485, 32669547, 32680882, 32687489, 33009412, 33479117, 35674491, 36259929, 36302773, 36909531, 37020024, 37410842, 37491604, 37992713, 38227611, 38383785, 38383789]; RPL5 [HINT, Wang; PMID 23636399, 25957688, 29143818, 31080011, 31160784, 32268098, 32601485, 32669547, 32680882, 32687489, 33009412, 33479117, 35674491, 36259929, 36302773, 36909531, 37020024, 37410842, 37491604, 37992713, 38227611, 38383785, 38383789]; RPL6 [HINT, HPRD, Wang; PMID 29143818, 31080011, 31160784, 32601485, 32669547, 32680882, 32687489, 33009412, 35674491, 36259929, 36909531, 37020024, 37410842, 37491604, 37992713, 38227611, 38383785, 6468376]; RPL7 [HINT, Wang; PMID 25901680, 29143818, 31080011, 31160784, 32268098, 32601485, 32669547, 32680882, 32687489, 33009412, 33479117, 35674491, 36259929, 36909531, 37020024, 37410842, 37491604, 37992713, 38227611, 38383785]

Intercellular roles and location: intracellular

Target: RPL29
Identifier: P47914
Protein name: Large ribosomal subunit protein eL29